RRP1B (Homo sapiens): relations recorded in Comparative Toxicogenomics Database
This database curates links between chemicals and genes. Its gene-to-gene pairs are inferred by rule, often only because both genes are linked to the same chemical, so the cited papers may not show a direct effect.

RRP1B has its expression controlled by FGF2 [PMID 37664457].
RRP1B has its state changed by OGA.
RRP1B is affected by 17beta-estradiol [PMID 23019147, 25575267, 31614463]; FR900359 [PMID 37730182]; N(alpha)-methyl-L-tryptophan [PMID 31054353]; Resveratrol [PMID 23557933]; aflatoxin B1 [PMID 27153756]; all-trans-retinoic acid [PMID 23724009, 33167477]; antimycin A [PMID 33512557]; benzo[a]pyrene [PMID 22316170, 26238291, 27901495]; benzo[a]pyrene diol epoxide I [PMID 19150397]; benzo[e]pyrene [PMID 30157460]; bisphenol A [PMID 25575267, 25912373, 34947998]; caffeine [PMID 35688186]; cobalt dichloride [PMID 19320972]; copper(II) sulfate [PMID 19549813]; coumarin [PMID 35688186]; deguelin [PMID 33512557]; dicrotophos [PMID 28302478]; doxorubicin [PMID 29803840]; enzyme inhibitor [PMID 23301498]; hexadecanoic acid [PMID 28073184]; ivermectin [PMID 32959892]; methapyrilene [PMID 30157460]; methyl methanesulfonate [PMID 23649840]; ribonucleotide; rotenone [PMID 33512557].
RRP1B is affected by sodium arsenite [PMID 33939924, 34032870]; tebufenpyrad [PMID 33512557]; valproic acid [PMID 23179753, 29154799].
RRP1B is in a complex with CAPRIN1.